L-threo-3-deoxy-hexylosonate aldolase
Rhea reaction RHEA:38107

Enzyme classification: EC 4.1.2.54, L-threo-3-deoxy-hexylosonate aldolase
Equation: 2-dehydro-3-deoxy-L-galactonate = L-glyceraldehyde + pyruvate
Left side:
- 2-dehydro-3-deoxy-L-galactonate [2-keto-3-deoxy-L-galactonate]: CHEBI:75545; formula C6H9O6, charge -1; SMILES O=C([O-])C(=O)C[C@H](O)[C@@H](O)CO
Right side:
- L-glyceraldehyde: CHEBI:27975; formula C3H6O3, charge 0; SMILES O=C[C@@H](O)CO
- pyruvate: CHEBI:15361; formula C3H3O3, charge -1; SMILES CC(=O)C(=O)[O-]
Reaction SMILES (left to right): O=C([O-])C(=O)C[C@H](O)[C@@H](O)CO>>[H]C(=O)[C@@H](O)CO.CC(=O)C(=O)[O-]
Status: approved, chemically balanced.
Cross-references: KEGG R10550; MetaCyc RXN-11381

Enzymes curated in Swiss-Prot (2 proteins, 2 organisms):
- Trichoderma reesei (Filamentous fungus) (Hypocrea jecorina): lga1, L-threo-3-deoxy-hexylosonate aldolase (A6Y9S5; experimental; PMID:17609199)
- Aspergillus niger: gaaC, L-threo-3-deoxy-hexylosonate aldolase (A8DRH7)

Literature: PMID:18768163, PMID:17609199
